# signal peptidase complex subunit 1
KEGG ortholog K12946
Symbol: SPCS1
EC: 3.4.-.-

## Pathways
Protein export (map03060)

## Genes in model organisms
Homo sapiens (human): SPCS1
Mus musculus (house mouse): Spcs1
Drosophila melanogaster (fruit fly): Spase12
Caenorhabditis elegans (nematode): spcs-1
Saccharomyces cerevisiae (budding yeast): SPC1
Arabidopsis thaliana (thale cress): AT2G22425, AT4G40042
Rattus norvegicus (rat): Spcs1
Danio rerio (zebrafish): spcs1
Schizosaccharomyces pombe (fission yeast): spc1
Oryza sativa japonica (Japanese rice): 4352133

## References
Fang H et al. The homologue of mammalian SPC12 is important for efficient signal peptidase activity in Saccharomyces cerevisiae. J Biol Chem 271:16460-5 (1996) PMID:8663399
